MND1 (SGD:S000003151)
Organism: Saccharomyces cerevisiae S288C
Type: Gene Ontology causal activity model

Annotated activities:
- MND1 has double-stranded DNA binding [PMID 15249670]
- MND1 acts in reciprocal meiotic recombination [PMID 16581767]
Other statements:
- MND1 (located in condensed nuclear chromosome) [PMID 11940665]
- MND1 (located in nucleus) [PMID 24390141]